Androstenedione Metabolism (SMP0030406, PW031290)

Organism: Homo sapiens
Category: Metabolite Pathway / Metabolic

Summary
Androstenedione is an endogenous weak androgen steroid hormone that is a precursor of testosterone and other androgens, as well as of estrogens like estrone . Its metabolism occurs primarily in the endoplasmic reticulum (membrane-associated enzymes are coloured dark green in the image). Conversion of androstenedione to testosterone requires the enzyme testosterone 17-beta-dehydrogenase 3. Conversion of androstenedione to estrone involves three successive reactions catalyzed by the enzyme aromatase (cytochrome P450 19A1). Androstenedione can also be converted into etiocholanolone glucuronide, androsterone glucuronide, and adrenosterone. The three-reaction subpathway to synthesize etiocholanolone glucuronide begins with the enzyme 3-oxo-5-beta-steroid 4-dehydrogenase catalyzing the conversion of androstenedione to etiocholanedione. This is followed by the conversion of etiocholanedione to etiocholanolone which is catalyzed by aldo-keto reductase family 1 member C4. Lastly, the large membrane-associated multimer UDP-glucuronosyltransferase 1-1 catalyzes the conversion of etiocholanolone to etiocholanolone glucuronide. The three-reaction subpathway to synthesize androsterone glucuronide begins with the conversion of androstenedione to androstanedione via 3-oxo-5-alpha-steroid 4-dehydrogenase 1. Anstrostanedione is then converted into androsterone via aldo-keto reductase family 1 member C4. The last reaction to form androsterone glucuronide is catalyzed by the large multimer UDP-glucuronosyltransferase 1-1. The two-reaction subpathway to synthesize adrenosterone begins in the mitochondrial inner membrane where androstenedione is first converted into 11beta-hydroxyandrost-4-ene-3,17-dione by the enzyme cytochrome P450 11B1. Following transport to the endoplasmic reticulum, 11beta-hydroxyandrost-4-ene-3,17-dione is converted into adrenosterone via corticosteroid 11-beta-dehydrogenase isozyme 1.

Reactions
1. NAD + Testosterone <=> Hydrogen Ion + NADH + Androstenedione; enzyme: Testosterone 17-beta-dehydrogenase 3 (HSD17B3); EC 1.1.1.64; in Endoplasmic Reticulum
2. Reduced flavoprotein + Oxygen + Androstenedione => Water + Oxidized flavoprotein + 19-Hydroxyandrost-4-ene-3,17-dione; enzyme: Cytochrome P450 19A1 (CYP19A1); EC 1.14.14.14; in Endoplasmic Reticulum
3. Oxygen + 19-Hydroxyandrost-4-ene-3,17-dione + Reduced flavoprotein => 19-Oxoandrost-4-ene-3,17-dione + 2 Water + Oxidized flavoprotein; enzyme: Cytochrome P450 19A1 (CYP19A1); EC 1.14.14.14; in Endoplasmic Reticulum Membrane
4. 19-Oxoandrost-4-ene-3,17-dione + Oxygen + Reduced flavoprotein => Water + Formic acid + Oxidized flavoprotein + Estrone; enzyme: Cytochrome P450 19A1 (CYP19A1); EC 1.14.14.14; in Endoplasmic Reticulum Membrane
5. 2 Hydrogen Ion + 2 Reduced adrenal ferredoxin + Oxygen + Androstenedione => Water + 11b-Hydroxyandrost-4-ene-3,17-dione + 2 Oxidized adrenal ferredoxin; enzyme: Cytochrome P450 11B1, mitochondrial (CYP11B1); in Mitochondrial Inner Membrane
6. Transport: 11b-Hydroxyandrost-4-ene-3,17-dione [Mitochondrial Inner Membrane] => 11b-Hydroxyandrost-4-ene-3,17-dione [Endoplasmic Reticulum Membrane]
7. 11b-Hydroxyandrost-4-ene-3,17-dione + NADP => Adrenosterone + NADPH + Hydrogen Ion; enzyme: Corticosteroid 11-beta-dehydrogenase isozyme 1 (HSD11B1); in Endoplasmic Reticulum Membrane
8. Androstenedione + Hydrogen Ion + NADPH => Etiocholanedione + NADP; enzyme: 3-oxo-5-beta-steroid 4-dehydrogenase (AKR1D1); in Cytosol
9. Hydrogen Ion + NADH + Etiocholanedione => NAD + Etiocholanolone; enzyme: Aldo-keto reductase family 1 member C4 (AKR1C4); EC 1.1.1.50; in Cytosol
10. Uridine diphosphate glucuronic acid + Etiocholanolone => Etiocholanolone glucuronide + Uridine 5'-diphosphate; enzyme: UDP-glucuronosyltransferase 1-1 (SDF2L1, PDIA6, HSP90B1, PDIA4, DNAJB11, UGT1A1, HSPA5, HYOU1, PDIA2, PPIB, ERP29); EC 2.4.1.17; in Endoplasmic Reticulum Membrane
11. Androstenedione + NADPH + Hydrogen Ion => Androstanedione + NADP; enzyme: 3-oxo-5-alpha-steroid 4-dehydrogenase 1 (SRD5A1); in Endoplasmic Reticulum Membrane
12. Hydrogen Ion + NADH + Androstanedione => NAD + Androsterone; enzyme: Aldo-keto reductase family 1 member C4 (AKR1C4); EC 1.1.1.50; in Cytosol
13. Uridine diphosphate glucuronic acid + Androsterone => Androsterone glucuronide + Uridine 5'-diphosphate; enzyme: UDP-glucuronosyltransferase 1-1 (SDF2L1, PDIA6, HSP90B1, PDIA4, DNAJB11, UGT1A1, HSPA5, HYOU1, PDIA2, PPIB, ERP29); EC 2.4.1.17; in Endoplasmic Reticulum Membrane

Proteins
UDP-glucuronosyltransferase 1-1 (UGT1A1, P22309); 3-oxo-5-alpha-steroid 4-dehydrogenase 1 (SRD5A1, P18405); Cytochrome P450 11B1, mitochondrial (CYP11B1, P15538); Testosterone 17-beta-dehydrogenase 3 (HSD17B3, P37058); Corticosteroid 11-beta-dehydrogenase isozyme 1 (HSD11B1, P28845); Reduced adrenal ferredoxin; Oxidized adrenal ferredoxin; Reduced flavoprotein; Oxidized flavoprotein; 3-oxo-5-beta-steroid 4-dehydrogenase (AKR1D1, P51857); Cytochrome P450 19A1 (CYP19A1, P11511); DnaJ homolog subfamily B member 11 (DNAJB11, Q9UBS4); HSP90B1 protein (HSP90B1, Q96GW1); Stromal cell-derived factor 2-like protein 1 (SDF2L1, Q9HCN8); Endoplasmic reticulum resident protein 29 (ERP29, P30040); Protein disulfide-isomerase A4 (PDIA4, P13667); Protein disulfide-isomerase A6 (PDIA6, Q15084); Peptidyl-prolyl cis-trans isomerase B (PPIB, P23284); HYOU1 protein (HYOU1, Q6IN67); Protein disulfide-isomerase A2 (PDIA2, Q13087); 78 kDa glucose-regulated protein (HSPA5, P11021); Aldo-keto reductase family 1 member C4 (AKR1C4, P17516)

Metabolites
11b-Hydroxyandrost-4-ene-3,17-dione; 19-Hydroxyandrost-4-ene-3,17-dione; 19-Oxoandrost-4-ene-3,17-dione; Adrenosterone; Androstanedione; Androstenedione; Androsterone; Androsterone glucuronide; Estrone; Etiocholanedione; Etiocholanolone; Etiocholanolone glucuronide; Formic acid; Hydrogen Ion; NAD; NADH; NADP; NADPH; Oxygen; Testosterone; Uridine 5'-diphosphate; Uridine diphosphate glucuronic acid; Water

References
PMID 27702664, PMID 26545797, PMID 2339109, PMID 1686016, PMID 10931946, PMID 8274401, PMID 7650035, PMID 7626489, PMID 29706351, PMID 11147971, PMID 10827079, PMID 15489334